Chikusetsusaponin Ia
KEGG compound C17544

## Properties
  Formula: C41H70O12
  Exact mass: 754.4867
  Mol weight: 754.99

## Classification
  Phytochemical compounds > Terpenoids > Triterpenoids (C30) > Dammarenes
  Glycosides > O-glycosides > Saponins > Steroid

## Cross-references
  PubChem: 96023889
  NIKKAJI: J40.254K
